7,8-dihydroneopterin triphosphate biosynthesis in Baumannia cicadellinicola subsp. Homalodisca coagulata

Class: Cofactor biosynthesis

Sub-pathway: 7,8-dihydroneopterin triphosphate from GTP
Step 1 of 1: GTP cyclohydrolase 1, gene folE (BCI_0394), UniProt Q1LT77, EC 3.5.4.16
  GTP + H2O = 7,8-dihydroneopterin 3'-triphosphate + formate + H(+) [RHEA:17473]
  Evidence for the pathway: by sequence model
